A drug

[Properties]
  Formula: C6434H9972N1700O2034S50
  Exact mass: 145195.5169
  Mol weight: 145285.54
  Type: Peptide Monoclonal antibody
  Sequence: (Heavy chain) QVTLRESGPA LVKPTQTLTL TCTVSGFSLS AYSVNWIRQP PGKALEWLAM IWGDGKIVYN SALKSRLTIS KDTSKNQVVL TMTNMDPVDT ATYYCAGDGY YPYAMDNWGQ GSLVTVSSAS TKGPSVFPLA PCSRSTSEST AALGCLVKDY FPEPVTVSWN SGALTSGVHT FPAVLQSSGL YSLSSVVTVP SSSLGTKTYT CNVDHKPSNT KVDKRVESKY GPPCPPCPAP EFLGGPSVFL FPPKPKDTLM ISRTPEVTCV VVDVSQEDPE VQFNWYVDGV EVHNAKTKPR EEQFNSTYRV VSVLTVLHQD WLNGKEYKCK VSNKGLPSSI EKTISKAKGQ PREPQVYTLP PSQEEMTKNQ VSLTCLVKGF YPSDIAVEWE SNGQPENNYK TTPPVLDSDG SFFLYSRLTV DKSRWQEGNV FSCSVMHEAL HNHYTQKSLS LSLGK (Light chain) DIVMTQSPDS LSVSLGERAT INCRASKSVD SYGNSFMHWY QQKPGQPPKL LIYLASNLES GVPDRFSGSG SGTDFTLTIS SLQAEDVAVY YCQQNNEDPR TFGGGTKVEI KRTVAAPSVF IFPPSDEQLK SGTASVVCLL NNFYPREAKV QWKVDNALQS GNSQESVTEQ DSKDSTYSLS STLTLSKADY EKHKVYACEV THQGLSSPVT KSFNRGEC (Disulfide bridge: H22-H95, H145-H201, H259-H319, H365-H423, H224-H'224, H227-H'227, L23-L92, L138-L198, H132-L218)

[Efficacy]
  Anti-inflammatory, Anti-IL-13 antibody

[Diseases]
  Atopic dermatitis

[Targets]
  IL13

[Pathways of the targets]
  Cytokine-cytokine receptor interaction (hsa04060)
  JAK-STAT signaling pathway (hsa04630)

[Class]
  Immunological agent
  DG02019  Interleukin inhibitor

The drug described above: Lebrikizumab (USAN/INN)
KEGG drug D09633
Also called: Lebrikizumab (genetical recombination) (JAN); Lebrikizumab-lbkz; Ebglyss (TN)

[Classification]
  Anatomical Therapeutic Chemical (ATC) classification > D DERMATOLOGICALS > D11 OTHER DERMATOLOGICAL PREPARATIONS > D11A OTHER DERMATOLOGICAL PREPARATIONS > D11AH Agents for dermatitis, excluding corticosteroids > D11AH10 Lebrikizumab
  USP drug classification > Immunological Agents > Immunological Agents, Other > Interleukin Blockers > Lebrikizumab
  Therapeutic category of drugs in Japan > 4  Agents affecting cellular function > 44  Allergic agents > 449  Miscellaneous > 4490  Miscellaneous
  Drug groups > Immunological agent > DG02019  Interleukin inhibitor
  Drug classes > Immunological agent > DG02019  Interleukin inhibitor
  Target-based classification of drugs > Signaling molecules and receptors > Cytokines > Interleukins > IL13
  New drug approvals in the USA [br08319.html] > New molecular entities and new therapeutic biological products
  New drug approvals in Europe [br08329.html] > European public assessment reports (EPAR) authorised medicine
  New drug approvals in Japan [br08318.html] > Drugs with new active ingredients
  New drug approvals in the USA, Europe and Japan [br08328.html] > Approval dates by FDA, EMA and PMDA

[Comment]
  Therapeutic category: 4490
  ATC code: D11AH10
  Product: D09633<JP/US>

[Cross-references]
  CAS: 953400-68-5
  PubChem: 124490373
